Level of organisation: Molecular
Upstream events: Binding of antagonist to thyroid hormone receptor; Brain thyroid hormone (T4/T3) decreased
Downstream events: Hippocampal gene expression, Altered; Cognitive function, decreased; Hypomyelination; Reduced number of oligodendrocytes; Reduced levels of BDNF; Increase, Cell cycle disruption; Decreased, myelin basic protein expression in oligodendrocytes
Taxa (evidence): human, mouse, mammals (high), fish (high), Amphibia (high)
Life stages: During development and at adulthood (high)
Sex: Mixed (high)

Name: Antagonism, Thyroid Receptor
Key event 1656, AOP-Wiki

Part of:
- Thyroid Receptor Antagonism and Subsequent Adverse Neurodevelopmental Outcomes in Mammals (AOP 300, as molecular initiating event)
- Thyroid hormone antagonism leading to impaired oligodendrocyte maturation during development and subsequent decreased cognition (AOP 485, as molecular initiating event)
- Reduced oligodendrocyte differentiation during neurodevelopment leading to impaired learning and memory (AOP 525, as key event)
- Decreased thyroid hormone levels in the brain regulated via transport, metabolism and TR activation leading to decreased cognition and motor function (AOP 610, as molecular initiating event)

How it works:
Thyroid hormone receptors (TR) are a nuclear receptors that are activitated by binding of the thyroid hormones triiodothyronine (T3) and thyroxine (T4). The majority of TH bound to TR being T3 due to its 10-fold higher affinity. Bound receptors, homodimerized or heterodimerized with retinoic acid, bind to thyroid response elements and regulate gene expression by either increasing or decreasing tragent gene transcription activity. Important to note is ligand free TR can form complexes with corepressors to inhibit gene expression. There are two major thyroid hormone receptor subtypes, thyroid receptor alpha(TRα) and thyroid receptor beta (TRβ). There are two subtypes for each, TRb1, TRb2, TRa1, and TRa2. Notably, the carboxy-terminal structure of TRalpha2 prevents hormone binding and transscription (Sinha and Yen, 2018). There are a large number of genes regualated by TH. These include genes involved in
Both TRa and TRb are known to be expressed during neurodevelopment (ref).
The predominate TR form during brain develop is TRa1expression of the
Sinha R, Yen PM. Cellular Action of Thyroid Hormone. [Updated 2018 Jun 20]. In: Feingold KR, Anawalt B, Boyce A, et al., editors. Endotext [Internet]. South Dartmouth (MA): MDText.com, Inc.; 2000-. Available from: https://www.ncbi.nlm.nih.gov/books/NBK285568/

Taxonomic applicability:
Taxonomic: According to the evaluation of the empirical taxonomic domain of applicability (tDOA) of an adverse outcome pathway network for thyroid hormone system disruption (THSD) by Haigis et al., 2023, the level of confidence for a linkage between TR antagonism and reduced thyroid hormone (TH) levels was considered high for mammals, amphibians and fish (Bronchain et al., 2017, Deveau et al., 2020, Eldred et al., 2018, Kitamura et al., 2005a,b, Kollitz et al., 2018, Kudo et al., 2006, Kudo and Yamauchi, 2005, Lim et al., 2002, Lu et al., 2018, Marelli et al., 2016, Ng et al., 2001, O’Shea and Williams, 2002, Oka et al., 2013, Opitz et al., 2006, Paul-Friedman et al., 2019, Ren et al., 2020, Routti et al., 2021, Sanoh et al., 2020, Walter et al., 2021, Yamauchi et al., 2003, Yang and Chan, 2015). This was supported by structural protein conservation analysis by Lalone et al., 2018 and Haigis et al., 2023. Structural protein conservation of mammalian, amphibian, fish, reptilian and avian TRα/β was found compared to the human (Homo sapiens) protein target using the U.S. Environmental Protection Agency’s Sequence Alignment to Predict Across Species Susceptibility (SeqAPASS v6.0; seqapass.epa.gov/seqapass/) tool, while acknowledging the potential existence of interspecies differences in conservation. While there is some in vitro evidence of TR antagonism available in birds, evidence of a clear linkage with THSD is not available (Ishihara et al., 2003, Yamauchi et al., 2003). No empirical evidence linking TR antagonism to THSD was found for reptiles.

References:
Bronchain, O. J., Chesneau, A., Monsoro-Burq, A. H., Jolivet, P., Paillard, E., Scanlan, T. S., Demeneix, B. A., Sachs, L. M., and Pollet, N. (2017). Implication of thyroid hormone signaling in neural crest cells migration: Evidence from thyroid hormone receptor beta knockdown and NH 3 antagonist studies. Mol. Cell. Endocrinol. 439, 233–246.
Deveau, C., Jiao, X., Suzuki, S. C., Krishnakumar, A., Yoshimatsu, T., Hejtmancik, J. F., and Nelson, R. F. (2020). Thyroid hormone receptor beta mutations alter photoreceptor development and function in Danio rerio (zebrafish). PLoS Genet. 16, e1008869.
Eldred, K. C., Hadyniak, S. E., Hussey, K. A., Brenerman, B., Zhang, P. W., Chamling, X., Sluch, V. M., Welsbie, D. S., Hattar, S., Taylor, J., et al. (2018). Thyroid hormone signaling specifies cone subtypes in human retinal organoids. Science 362.
Haigis A-C., Vergauwen L., LaLone C.A., Villeneuve D.L., O'Brien J.M., Knapen D. (2023). Cross-species applicability of an adverse outcome pathway network for thyroid hormone system disruption. Toxicol Sci. 195, 1-27.
Ishihara, A., Nishiyama, N., Sugiyama, S. I., and Yamauchi, K. (2003). The effect of endocrine disrupting chemicals on thyroid hormone binding to Japanese quail transthyretin and thyroid hormone receptor. Gen. Comp. Endocrinol. 134, 36–43. (03)00197-7
Kitamura, S., Jinno, N., Suzuki, T., Sugihara, K., Ohta, S., Kuroki, H., and Fujimoto, N. (2005a). Thyroid hormone-like and estrogenic activity of hydroxylated PCBs in cell culture. Toxicology 208, 377–387.
Kitamura, S., Kato, T., Iida, M., Jinno, N., Suzuki, T., Ohta, S., Fujimoto, N., Hanada, H., Kashiwagi, K., and Kashiwagi, A. (2005b). Anti-thyroid hormonal activity of tetrabromobisphenol A, a flame retardant, and related compounds: Affinity to the mammalian thyroid hormone receptor, and effect on tadpole metamorphosis. Life Sci. 76, 1589–1601.
Kollitz, E. M., De Carbonnel, L., Stapleton, H. M., and Ferguson, P. L. (2018). The affinity of brominated phenolic compounds for human and zebrafish thyroid receptor b: Influence of chemical structure. Toxicol. Sci. 163, 226–239.
Kudo, Y., and Yamauchi, K. (2005). In vitro and in vivo analysis of the thyroid disrupting activities of phenolic and phenol compounds in Xenopus laevis. Toxicol. Sci. 84, 29–37.
Kudo, Y., Yamauchi, K., Fukazawa, H., and Terao, Y. (2006). In vitro and in vivo analysis of the thyroid system-disrupting activities of brominated phenolic and phenol compounds in Xenopus laevis. Toxicol. Sci. 92, 87–95
Lalone, C. A., Villeneuve, D. L., Doering, J. A., Blackwell, B. R., Transue, T. R., Simmons, C. W., Swintek, J., Degitz, S. J., Williams, A. J., and Ankley, G. T. (2018). Evidence for cross species extrapolation of mammalian-based high-throughput screening assay results. Environ. Sci. Technol. 52, 13960–13971
Lim, W., Nguyen, N. H., Yang, H. Y., Scanlan, T. S., and David Furlow, J. (2002). A thyroid hormone antagonist that inhibits thyroid hormone action in vivo. J. Biol. Chem. 277, 35664–35670.
Lu, L., Zhan, T., Ma, M., Xu, C., Wang, J., Zhang, C., Liu, W., and Zhuang, S. (2018). Thyroid disruption by bisphenol S analogues via thyroid hormone receptor b: In vitro, in vivo, and molecular dynamics simulation study. Environ. Sci. Technol. 52, 6617–6625.
Marelli, F., Carra, S., Agostini, M., Cotelli, F., Peeters, R., Chatterjee, K., and Persani, L. (2016). Patterns of thyroid hormone receptor expression in zebrafish and generation of a novel model of resistance to thyroid hormone action. Mol. Cell. Endocrinol. 424, 102–117.
Ng, L., Hurley, J. B., Dierks, B., Srinivas, M., Saltó, C., Vennström, B., Reh, T. A., and Forrest, D. (2001). A thyroid hormone receptor that is required for the development of green cone photoreceptors. Nat. Genet. 27, 94–98.
Oka, T., Mitsui-Watanabe, N., Tatarazako, N., Onishi, Y., Katsu, Y., Miyagawa, S., Ogino, Y., Yatsu, R., Kohno, S., Takase, M., et al. (2013). Establishment of transactivation assay systems using fish, amphibian, reptilian and human thyroid hormone receptors. J. Appl. Toxicol. 33, 991–1000
O’Shea, P. J., and Williams, G. R. (2002). Insight into the physiological actions of thyroid hormone receptors from genetically modified mice. J. Endocrinol. 175, 553–570.
Opitz, R., Lutz, I., Nguyen, N. H., Scanlan, T. S., and Kloas, W. (2006). Analysis of thyroid hormone receptor ba mRNA expression in Xenopus laevis tadpoles as a means to detect agonism and antagonism of thyroid hormone action. Toxicol. Appl. Pharmacol. 212, 1–13.
Paul-Friedman, K., Martin, M., Crofton, K. M., Hsu, C. W., Sakamuru, S., Zhao, J., Xia, M., Huang, R., Stavreva, D. A., Soni, V., et al. (2019). Limited chemical structural diversity found to modulate thyroid hormone receptor in the Tox21 chemical library. Environ. Health Perspect. 127.
Ren, X. M., Yao, L., Xue, Q., Shi, J., Zhang, Q., Wang, P., Fu, J., Zhang, A., Qu, G., and Jiang, G. (2020). Binding and activity of tetrabromobisphenol a mono-ether structural analogs to thyroid hormone transport proteins and receptors. Environ. Health Perspect. 128, 1–14.
Routti, H., Harju, M., Lühmann, K., Aars, J., Ask, A., Goksøyr, A., Kovacs, K. M., and Lydersen, C. (2021). Concentrations and endocrine disruptive potential of phthalates in marine mammals from the Norwegian Arctic. Environ. Int. 152, 106458.
Sanoh, S., Hanada, H., Kashiwagi, K., Mori, T., Goto-Inoue, N., Suzuki, K., Ichi, T., Mori, J., Nakamura, N., Yamamoto, T., et al. (2020). Amiodarone bioconcentration and suppression of metamorphosis in Xenopus. Aquat. Toxicol. 228, 105623.
Walter, K. M., Singh, L., Singh, V., and Lein, P. J. (2021). Investigation of NH 3 as a selective thyroid hormone receptor modulator in larval zebrafish (Danio rerio). NeuroToxicology 84, 96–104.
Yamauchi, K., Ishihara, A., Fukazawa, H., and Terao, Y. (2003). Competitive interactions of chlorinated phenol compounds with 3,30,5-triiodothyronine binding to transthyretin: Detection of possible thyroid-disrupting chemicals in environmental waste water. Toxicol. Appl. Pharmacol. 187, 110–117.
Yang, J., and Chan, K. M. (2015). Evaluation of the toxic effects of brominated compounds (BDE-47, 99, 209, TBBPA) and bisphenol a (BPA) using a zebrafish liver cell line, ZFL. Aquat. Toxicol. 159, 138–147.